F13H10.4, Protein F13H10.4 (Caenorhabditis elegans)

Lipid-related gene in the LIPID MAPS Proteome Database (LMP007991). Gene ID 177998. UniProt Q19426, A5JYS7.

Synonyms: CELE_F13H10.4
GO function: mannosyl-oligosaccharide glucosidase activity (IEA)
GO process: oligosaccharide metabolic process (IEA)
Domains: Glycoside hydrolase, family 63; Six-hairpin glycosidase-like